Regulog: Glycine - Ralstonia
Species: Ralstonia
Database: RegPrecise 3
Biological process: Glycine metabolism
Effector: Glycine
Regulator family: RF00504
Regulator type: RNA regulatory element
Genomes: Cupriavidus taiwanensis (5 genes); Ralstonia eutropha JMP134 (6 genes); Ralstonia metallidurans CH34 (5 genes); Ralstonia solanacearum GMI1000 (4 genes); Ralstonia eutropha H16 (5 genes); Ralstonia pickettii 12J (5 genes)

Regulated gene orthologs, most conserved first:
- gcvT (Aminomethyltransferase (glycine cleavage system T protein) (EC 2.1.2.10)): 6 of 6 genomes (RALTA_A3074, Reut_A3329, Rmet_3480, RSc3293, H16_A3619, Rpic_3487)
- gcvH (Glycine cleavage system H protein): 6 of 6 genomes (RALTA_A3075, Reut_A3330, Rmet_3481, RSc3294, H16_A3620, Rpic_3488)
- gcvP (Glycine dehydrogenase [decarboxylating] (glycine cleavage system P protein) (EC 1.4.4.2)): 6 of 6 genomes (RALTA_A3076, Reut_A3331, Rmet_3482, RSc3295, H16_A3621, Rpic_3489)
- sdaA (L-serine dehydratase (EC 4.3.1.17)): 6 of 6 genomes (RALTA_A3077, Reut_A3333, Rmet_3483, RSc3296, H16_A3622, Rpic_3490)
- dadA (D-amino acid dehydrogenase small subunit (EC 1.4.99.1)): 5 of 6 genomes (RALTA_B0324, Reut_B3726, Rmet_5580, H16_B0508, Rpic_4307)
- yrbG (Hypothetical protein): 1 of 6 genomes (Reut_A3332)
